Candidate Homo sapiens genes, from OCR of the figure and alias matching: AKT3, AKT2, IGF1, AKT1

Caption: Diagrammatic representation of the overlap between insulin signaling pathway, reactive oxygen species (ROS), inflammatory cytokine such as NF-κB and ubiquitin-proteasome system in insulin resistant (IR) states particularly diabetes: In IR state, PI3K activity is decreased, leading to decreased activity of Akt, which in turn release the inhibition of FOXO and caspase-3 resulting in elevation of muscle ring finger-1 (MuRF-1) and muscle atrophy F-box (MAFbx/atrogin-1) finally leading to increased proteolytic activity. Also, ROS and low grade inflammation via NF-κB pathway lead to muscle atrophy. See text for more details.
Paper: Human Skeletal Muscle Disuse Atrophy: Effects on Muscle Protein Synthesis, Breakdown, and Insulin Resistance—A Qualitative Review. Supreeth S. Rudrappa, et al. Front Physiol. 2016;7:361. PMC4997013, Figure 2
Pathway figure: Human Skeletal Muscle Disuse Atrophy: Effects on Muscle Protein Synthesis, Breakdown, and Insulin Resistance—A Qualitative Review
